Causal activity model. Organism: Schizosaccharomyces pombe.

1. molecular adaptor activity, enabled by pet117
   input: etp1
   occurs in: mitochondrion [GO_REF:0000033]
   part of: mitochondrial respiratory chain complex IV assembly [GO_REF:0000033]
   is constitutively upstream of step 19 (cox1101 copper chaperone activity); step 18 (cox1102 copper chaperone activity); step 17 (etp1 heme A synthase activity); step 2 (coa2 activity)
2. activity of coa2 [no data found: GO_REF:0000015]
   occurs in: matrix side of mitochondrial inner membrane [GO_REF:0000111]
   part of: mitochondrial respiratory chain complex IV assembly [PMID 21270388]
   is constitutively upstream of step 18 (cox1102 copper chaperone activity) [no data found: GO_REF:0000015]
3. protein-macromolecule adaptor activity, enabled by coa1
   occurs in: mitochondrial inner membrane [GO_REF:0000033]
   part of: mitochondrial respiratory chain complex IV assembly [GO_REF:0000033]
   is constitutively upstream of step 4 (mss51 activity); step 6 (coa3 activity); step 16 (shy1 activity); step 5 (cox14 activity)
4. activity of mss51 [no data found: GO_REF:0000015]
   input: cox1
   occurs in: matrix side of mitochondrial inner membrane [PMID 19858289]
   part of: mitochondrial respiratory chain complex IV assembly [PMID 22349564]
   is constitutively upstream of step 6 (coa3 activity) [no data found: GO_REF:0000015]; step 5 (cox14 activity) [no data found: GO_REF:0000015]
5. activity of cox14 [no data found: GO_REF:0000015]
   input: cox1
   occurs in: matrix side of mitochondrial inner membrane
   part of: mitochondrial respiratory chain complex IV assembly [GO_REF:0000024]
   is constitutively upstream of step 13 (oxa101 membrane insertase activity); step 12 (oxa102 membrane insertase activity) [no data found: GO_REF:0000015]
6. activity of coa3 [no data found: GO_REF:0000015]
   input: cox1
   occurs in: matrix side of mitochondrial inner membrane
   part of: mitochondrial respiratory chain complex IV assembly [GO_REF:0000033]
   is constitutively upstream of step 13 (oxa101 membrane insertase activity) [no data found: GO_REF:0000015]; step 12 (oxa102 membrane insertase activity) [no data found: GO_REF:0000015]
   provides input for step 13 (oxa101 membrane insertase activity) [no data found: GO_REF:0000015]
7. activity of coa5 [no data found: GO_REF:0000015]
   input: cox1
   occurs in: mitochondrial inner membrane [GO_REF:0000024]
   part of: mitochondrial respiratory chain complex IV assembly [GO_REF:0000033]
   is constitutively upstream of step 19 (cox1101 copper chaperone activity) [no data found: GO_REF:0000015]; step 18 (cox1102 copper chaperone activity) [no data found: GO_REF:0000015]
8. copper chaperone activity, enabled by cox17 [biological aspect of ancestor: GO_REF:0000033]
   part of: mitochondrial respiratory chain complex IV assembly
   provides input for step 19 (cox1101 copper chaperone activity) [biological aspect of ancestor: GO_REF:0000033]; step 18 (cox1102 copper chaperone activity) [biological aspect of ancestor: GO_REF:0000033]; step 23 (sco1 copper chaperone activity) [biological aspect of ancestor: GO_REF:0000033]
9. activity of cox16
   input: cox2
   occurs in: mitochondrial inner membrane [GO_REF:0000024]
   part of: mitochondrial respiratory chain complex IV assembly [GO_REF:0000024]
   is constitutively upstream of step 24 (rcf1 activity)
10. activity of coa4 [no data found: GO_REF:0000015]
   occurs in: mitochondrial intermembrane space [GO_REF:0000033]
   part of: mitochondrial respiratory chain complex IV assembly [GO_REF:0000024]
   is constitutively upstream of step 19 (cox1101 copper chaperone activity) [no data found: GO_REF:0000015]; step 18 (cox1102 copper chaperone activity) [no data found: GO_REF:0000015]
11. copper ion binding, enabled by cox19 [sequence orthology: GO_REF:0000024]
   occurs in: mitochondrial intermembrane space [GO_REF:0000033]
   part of: mitochondrial respiratory chain complex IV assembly [GO_REF:0000033]
   is constitutively upstream of step 13 (oxa101 membrane insertase activity) [sequence orthology: GO_REF:0000024]; step 12 (oxa102 membrane insertase activity) [sequence orthology: GO_REF:0000024]
12. membrane insertase activity, enabled by oxa102 [biological aspect of ancestor: GO_REF:0000033]
   occurs in: mitochondrial inner membrane [GO_REF:0000033]
   part of: protein insertion into mitochondrial inner membrane from matrix [GO_REF:0000033]
   is constitutively upstream of step 15 (cmc1 protein carrier activity) [biological aspect of ancestor: GO_REF:0000033]
13. membrane insertase activity, enabled by oxa101 [biological aspect of ancestor: GO_REF:0000033]
   input: cox1
   occurs in: mitochondrial inner membrane [GO_REF:0000033]
   part of: protein insertion into mitochondrial inner membrane from matrix [GO_REF:0000033]
   is constitutively upstream of step 15 (cmc1 protein carrier activity) [biological aspect of ancestor: GO_REF:0000033]
14. activity of cmc2
   occurs in: extrinsic component of mitochondrial inner membrane [GO_REF:0000024]
   part of: mitochondrial respiratory chain complex IV assembly [GO_REF:0000024]
   is constitutively upstream of step 15 (cmc1 protein carrier activity)
15. protein carrier activity, enabled by cmc1 [sequence orthology: PMID 28082314]
   input: cox1
   occurs in: mitochondrial intermembrane space [GO_REF:0000024]
   part of: mitochondrial respiratory chain complex IV assembly [PMID 21270388]
   is constitutively upstream of step 16 (shy1 activity) [sequence orthology: PMID 28082314]
16. activity of shy1
   occurs in: mitochondrial inner membrane [PMID 39289458]
   part of: mitochondrial respiratory chain complex IV assembly [GO_REF:0000033]
   is constitutively upstream of step 19 (cox1101 copper chaperone activity); step 18 (cox1102 copper chaperone activity); step 17 (etp1 heme A synthase activity)
17. heme A synthase activity, enabled by etp1 [mutant phenotype: PMID 11248251]
   occurs in: mitochondrial inner membrane [GO_REF:0000033, PMID 11248251]
   part of: heme A biosynthetic process [GO_REF:0000033, PMID 11248251]
   is constitutively upstream of step 19 (cox1101 copper chaperone activity) [mutant phenotype: PMID 11248251]; step 18 (cox1102 copper chaperone activity) [mutant phenotype: PMID 11248251]
18. copper chaperone activity, enabled by cox1102 [sequence similarity: GO_REF:0000024]
   input: cox1
   occurs in: mitochondrial inner membrane [PMID 16835444]
   part of: mitochondrial respiratory chain complex IV assembly [GO_REF:0000024]
   is constitutively upstream of step 20 (cox20 protein carrier activity) [sequence similarity: GO_REF:0000024]
19. copper chaperone activity, enabled by cox1101 [sequence similarity: GO_REF:0000024]
   input: cox1
   occurs in: mitochondrial inner membrane [PMID 16835444]
   part of: mitochondrial respiratory chain complex IV assembly [GO_REF:0000024]
   is constitutively upstream of step 20 (cox20 protein carrier activity) [sequence similarity: GO_REF:0000024]
20. protein carrier activity, enabled by cox20 [sequence similarity: PMID 24403053]
   input: cox2 [PMID 24403053]
   occurs in: mitochondrial inner membrane [GO_REF:0000024]
   part of: mitochondrial respiratory chain complex IV assembly [GO_REF:0000024]
   is constitutively upstream of step 23 (sco1 copper chaperone activity) [sequence similarity: PMID 24403053]; step 21 (cox18 membrane insertase activity) [sequence similarity: PMID 24403053]
21. membrane insertase activity, enabled by cox18 [biological aspect of ancestor, genetic interaction: GO_REF:0000033, PMID 16911509]
   input: cox2
   occurs in: mitochondrial inner membrane [GO_REF:0000033, PMID 16911509]
   part of: protein insertion into mitochondrial inner membrane from matrix [GO_REF:0000033, PMID 16911509]
   is constitutively upstream of step 23 (sco1 copper chaperone activity) [biological aspect of ancestor, genetic interaction: GO_REF:0000033, PMID 16911509]
22. copper chaperone activity, enabled by coa6
   occurs in: mitochondrial intermembrane space [GO_REF:0000033]
   part of: mitochondrial respiratory chain complex IV assembly [GO_REF:0000033]
   is constitutively upstream of step 23 (sco1 copper chaperone activity)
23. copper chaperone activity, enabled by sco1 [sequence orthology: GO_REF:0000024]
   input: cox2
   occurs in: mitochondrial inner membrane [GO_REF:0000033]
   part of: mitochondrial respiratory chain complex IV assembly [GO_REF:0000033]
   is constitutively upstream of step 24 (rcf1 activity) [sequence orthology: GO_REF:0000024]
24. activity of rcf1 [no data found: GO_REF:0000015]
   occurs in: mitochondrial inner membrane [GO_REF:0000024]
   part of: mitochondrial respiratory chain complex IV assembly [GO_REF:0000024]
   is constitutively upstream of step 26 (rcf2 activity) [no data found: GO_REF:0000015]
25. activity of mra2 [no data found: GO_REF:0000015]
   occurs in: mitochondrial inner membrane
   part of: mitochondrial respiratory chain complex IV assembly
   directly negatively regulates (-) step 26 (rcf2 activity) [no data found: GO_REF:0000015]
26. activity of rcf2
   occurs in: mitochondrial inner membrane [GO_REF:0000111]
   part of: mitochondrial respiratory chain complex IV assembly [GO_REF:0000033]
   is constitutively upstream of step 27 (respiratory chain complex IV cytochrome-c oxidase activity)
27. cytochrome-c oxidase activity, enabled by respiratory chain complex IV
   occurs in: mitochondrial inner membrane
   part of: mitochondrial electron transport, cytochrome c to oxygen (part of oxidative phosphorylation)

Gene products: cmc1, cmc2, coa1, coa2, coa3, coa4, coa5, coa6, cox1, cox1101, cox1102, cox14, cox16, cox17, cox18, cox19, cox2, cox20, etp1, mra2, mss51, oxa101, oxa102, pet117, rcf1, rcf2, sco1, shy1

Model: mitochondrial cytochrome c oxidase assembly (GO:0033617)